Left side:
- 1-hexadecanoyl-sn-glycero-3-phospho-L-serine [1-palmitoyl-sn-glycero-3-phosphoserine(1−)]: CHEBI:75020; formula C22H43NO9P, charge -1; SMILES CCCCCCCCCCCCCCCC(=O)OC[C@@H](O)COP(=O)([O-])OC[C@H]([NH3+])C(=O)[O-]
- (5Z,8Z,11Z,14Z)-eicosatetraenoyl-CoA [arachidonoyl-CoA(4−)]: CHEBI:57368; formula C41H62N7O17P3S, charge -4; SMILES CCCCC/C=C\C/C=C\C/C=C\C/C=C\CCCC(=O)SCCNC(=O)CCNC(=O)[C@H](O)C(C)(C)COP(=O)([O-])OP(=O)([O-])OC[C@H]1O[C@@H](n2cnc3c(N)ncnc32)[C@H](O)[C@@H]1OP(=O)([O-])[O-]
Right side:
- 1-hexadecanoyl-2-(5Z,8Z,11Z,14Z-eicosatetraenoyl)-sn-glycero-3-phospho-L-serine [1-palmitoyl-2-arachidonoyl-sn-glycero3-phosphoserine(1−)]: CHEBI:75032; formula C42H73NO10P, charge -1; SMILES CCCCC/C=C\C/C=C\C/C=C\C/C=C\CCCC(=O)O[C@H](COC(=O)CCCCCCCCCCCCCCC)COP(=O)([O-])OC[C@H]([NH3+])C(=O)[O-]
- CoA [coenzyme A(4−)]: CHEBI:57287; formula C21H32N7O16P3S, charge -4; SMILES CC(C)(COP(=O)([O-])OP(=O)([O-])OC[C@H]1O[C@@H](n2cnc3c(N)ncnc32)[C@H](O)[C@@H]1OP(=O)([O-])[O-])[C@@H](O)C(=O)NCCC(=O)NCCS
Reaction SMILES (left to right): CCCCCCCCCCCCCCCC(=O)OC[C@@H](O)COP(=O)([O-])OC[C@H]([NH3+])C(=O)[O-].CCCCC/C=C\C/C=C\C/C=C\C/C=C\CCCC(=O)SCCNC(=O)CCNC(=O)[C@H](O)C(C)(C)COP(=O)([O-])OP(=O)([O-])OC[C@H]1O[C@@H](N2C=NC3=C2N=CN=C3N)[C@H](O)[C@@H]1OP(=O)([O-])[O-]>>CCCCC/C=C\C/C=C\C/C=C\C/C=C\CCCC(=O)O[C@H](COC(=O)CCCCCCCCCCCCCCC)COP(=O)([O-])OC[C@H]([NH3+])C(=O)[O-].CC(C)(COP(=O)([O-])OP(=O)([O-])OC[C@H]1O[C@@H](N2C=NC3=C2N=CN=C3N)[C@H](O)[C@@H]1OP(=O)([O-])[O-])[C@@H](O)C(=O)NCCC(=O)NCCS
Status: approved, chemically balanced.

Enzymes curated in Swiss-Prot (4 proteins, 4 organisms):
- Homo sapiens (Human): LPCAT3, Lysophospholipid acyltransferase 5 (Q6P1A2; physiological direction left-to-right; experimental; PMID:18195019)
- Bos taurus (Bovine): LPCAT3, Lysophospholipid acyltransferase 5 (Q3SZL3; physiological direction left-to-right; by similarity)
- Mus musculus (Mouse): Lpcat3, Lysophospholipid acyltransferase 5 (Q91V01; physiological direction left-to-right; by similarity)
- Rattus norvegicus (Rat): Lpcat3, Lysophospholipid acyltransferase 5 (Q5FVN0; physiological direction left-to-right; by similarity)

Literature: PMID:18195019

These participants make up RHEA:37539: 1-hexadecanoyl-sn-glycero-3-phospho-L-serine + (5Z,8Z,11Z,14Z)-eicosatetraenoyl-CoA = 1-hexadecanoyl-2-(5Z,8Z,11Z,14Z-eicosatetraenoyl)-sn-glycero-3-phospho-L-serine + CoA
Gene Ontology function: GO:0106263 1-acylglycerophosphoserine O-acyltransferase activity
Specific form of: a 1-acyl-sn-glycero-3-phospho-L-serine + an acyl-CoA = a 1,2-diacyl-sn-glycero-3-phospho-L-serine + CoA (RHEA:33191)
